Organism: Homo sapiens
Source: CollecTRI
Content: signed transcription factor to target gene interactions collected from curated and text-mined resources

Targets with no sign in the literature, counted as activated by default (1):
- CDKN2A (cyclin dependent kinase inhibitor 2A): HTRI; PMID 19340300

Transcription factor: ZSCAN9 (zinc finger and SCAN domain containing 9)
